(4-methyl-1-naphthyl)-(1-pentylindol-3-yl)methanone
Homo sapiens, Comparative Toxicogenomics Database, MeSH C587938

(4-methyl-1-naphthyl)-(1-pentylindol-3-yl)methanone results in increased activity of protein:
- CNR1, CNR2 (PMID 27779402)
- CASP3 (PMID 30796436)
- CASP9 (PMID 31730886)

(4-methyl-1-naphthyl)-(1-pentylindol-3-yl)methanone metabolite results in increased activity of protein:
- CNR1, CNR2 (PMID 27779402)

(4-methyl-1-naphthyl)-(1-pentylindol-3-yl)methanone results in increased expression of mRNA:
- DDIT3, HSPA5 (PMID 30502353)

(4-methyl-1-naphthyl)-(1-pentylindol-3-yl)methanone affects the localization of protein:
- BCL2 (PMID 30796436)

Interactions in context:
- (4-methyl-1-naphthyl)-(1-pentylindol-3-yl)methanone metabolite promotes the reaction [ARRB2 protein binds to CNR1 protein] (PMID 27779402)
- (4-methyl-1-naphthyl)-(1-pentylindol-3-yl)methanone metabolite promotes the reaction [ARRB2 protein binds to CNR2 protein] (PMID 27779402)
- (4-methyl-1-naphthyl)-(1-pentylindol-3-yl)methanone promotes the reaction [ARRB2 protein binds to CNR1 protein] (PMID 27779402)
- (4-methyl-1-naphthyl)-(1-pentylindol-3-yl)methanone promotes the reaction [ARRB2 protein binds to CNR2 protein] (PMID 27779402)
- (4-methyl-1-naphthyl)-(1-pentylindol-3-yl)methanone binds to and results in increased activity of CNR1 protein (PMID 26875756)
- Acetylcysteine inhibits the reaction [(4-methyl-1-naphthyl)-(1-pentylindol-3-yl)methanone results in increased expression of DDIT3 mRNA] (PMID 30502353)
- Acetylcysteine inhibits the reaction [(4-methyl-1-naphthyl)-(1-pentylindol-3-yl)methanone results in increased expression of HSPA5 mRNA] (PMID 30502353)
- methyl-beta-cyclodextrin inhibits the reaction [(4-methyl-1-naphthyl)-(1-pentylindol-3-yl)methanone results in increased expression of HSPA5 mRNA] (PMID 30502353)

Effects on cell and tissue processes:
- (4-methyl-1-naphthyl)-(1-pentylindol-3-yl)methanone results in increased apoptotic chromosome condensation, in Kidney Tubules, Proximal, Cell Line, Mitochondria (PMID 30796436)
- (4-methyl-1-naphthyl)-(1-pentylindol-3-yl)methanone inhibits the reaction [etomoxir results in decreased ATP biosynthetic process], in Kidney Tubules, Proximal, Cell Line (PMID 30796436)
- (4-methyl-1-naphthyl)-(1-pentylindol-3-yl)methanone results in increased ATP biosynthetic process, in Kidney Tubules, Proximal, Cell Line, Mitochondria (PMID 30796436)
- (4-methyl-1-naphthyl)-(1-pentylindol-3-yl)methanone results in decreased cellular metabolic process, in Placenta, Trophoblasts, Cell Line, Tumor (PMID 31730886)
- (4-methyl-1-naphthyl)-(1-pentylindol-3-yl)methanone results in increased cysteine-type endopeptidase activity, in Placenta, Trophoblasts, Cell Line, Tumor (PMID 31730886)
- [(4-methyl-1-naphthyl)-(1-pentylindol-3-yl)methanone results in increased negative regulation of mitotic cell cycle] which results in increased G2/M transition of mitotic cell cycle, in Placenta, Trophoblasts, Cell Line, Tumor (PMID 31730886)
- (4-methyl-1-naphthyl)-(1-pentylindol-3-yl)methanone results in increased glutathione metabolic process, in Decidua, Fibroblasts, Cells, Cultured (PMID 30502353)
- [(4-methyl-1-naphthyl)-(1-pentylindol-3-yl)methanone results in increased glutathione metabolic process] which results in increased abundance of Glutathione, in Decidua, Fibroblasts, Cells, Cultured (PMID 30502353)
- AM 281 inhibits the reaction [(4-methyl-1-naphthyl)-(1-pentylindol-3-yl)methanone results in increased glutathione metabolic process], in Decidua, Fibroblasts, Cells, Cultured (PMID 30502353)
- AM 281 inhibits the reaction [[(4-methyl-1-naphthyl)-(1-pentylindol-3-yl)methanone results in increased glutathione metabolic process] which results in increased abundance of Glutathione], in Decidua, Fibroblasts, Cells, Cultured (PMID 30502353)
- (4-methyl-1-naphthyl)-(1-pentylindol-3-yl)methanone results in increased mitochondrial depolarization, in Placenta, Trophoblasts, Cell Line, Tumor, Mitochondrial Membranes (PMID 31730886)
- [(4-methyl-1-naphthyl)-(1-pentylindol-3-yl)methanone results in increased negative regulation of mitotic cell cycle] which results in decreased mitotic S phase, in Placenta, Trophoblasts, Cell Line, Tumor (PMID 31730886)
- (4-methyl-1-naphthyl)-(1-pentylindol-3-yl)methanone results in increased negative regulation of mitotic cell cycle, in Placenta, Trophoblasts, Cell Line, Tumor (PMID 31730886)
- (4-methyl-1-naphthyl)-(1-pentylindol-3-yl)methanone results in increased positive regulation of ATP biosynthetic process, in Decidua, Fibroblasts, Cells, Cultured (PMID 30502353)
- AM 281 inhibits the reaction [(4-methyl-1-naphthyl)-(1-pentylindol-3-yl)methanone results in increased positive regulation of ATP biosynthetic process], in Decidua, Fibroblasts, Cells, Cultured (PMID 30502353)
- (4-methyl-1-naphthyl)-(1-pentylindol-3-yl)methanone results in increased positive regulation of cell population proliferation, in Decidua, Fibroblasts, Cells, Cultured (PMID 30502353)
- (4-methyl-1-naphthyl)-(1-pentylindol-3-yl)methanone results in increased positive regulation of reactive oxygen species biosynthetic process, in Decidua, Fibroblasts, Cells, Cultured (PMID 30502353)
- Acetylcysteine inhibits the reaction [(4-methyl-1-naphthyl)-(1-pentylindol-3-yl)methanone results in increased positive regulation of reactive oxygen species biosynthetic process], in Decidua, Fibroblasts, Cells, Cultured (PMID 30502353)
- methyl-beta-cyclodextrin inhibits the reaction [(4-methyl-1-naphthyl)-(1-pentylindol-3-yl)methanone results in increased positive regulation of reactive oxygen species biosynthetic process], in Decidua, Fibroblasts, Cells, Cultured (PMID 30502353)
- (4-methyl-1-naphthyl)-(1-pentylindol-3-yl)methanone results in increased positive regulation of response to endoplasmic reticulum stress, in Decidua, Fibroblasts, Cells, Cultured (PMID 30502353)
- Acetylcysteine inhibits the reaction [(4-methyl-1-naphthyl)-(1-pentylindol-3-yl)methanone results in increased positive regulation of response to endoplasmic reticulum stress], in Decidua, Fibroblasts, Cells, Cultured (PMID 30502353)
- methyl-beta-cyclodextrin inhibits the reaction [(4-methyl-1-naphthyl)-(1-pentylindol-3-yl)methanone results in increased positive regulation of response to endoplasmic reticulum stress], in Decidua, Fibroblasts, Cells, Cultured (PMID 30502353)
- (4-methyl-1-naphthyl)-(1-pentylindol-3-yl)methanone affects regulation of membrane hyperpolarization, in Kidney Tubules, Proximal, Cell Line, Mitochondria (PMID 30796436)
- CNR1 affects the reaction [(4-methyl-1-naphthyl)-(1-pentylindol-3-yl)methanone affects regulation of membrane hyperpolarization], in Kidney Tubules, Proximal, Cell Line, Mitochondria (PMID 30796436)
- Rimonabant inhibits the reaction [(4-methyl-1-naphthyl)-(1-pentylindol-3-yl)methanone affects regulation of membrane hyperpolarization], in Kidney Tubules, Proximal, Cell Line, Mitochondria (PMID 30796436)
- (4-methyl-1-naphthyl)-(1-pentylindol-3-yl)methanone affects regulation of mitochondrial membrane permeability involved in apoptotic process, in Kidney Tubules, Proximal, Cell Line, Mitochondria (PMID 30796436)
- CNR1 affects the reaction [(4-methyl-1-naphthyl)-(1-pentylindol-3-yl)methanone affects regulation of mitochondrial membrane permeability involved in apoptotic process], in Kidney Tubules, Proximal, Cell Line, Mitochondria (PMID 30796436)
- Rimonabant inhibits the reaction [(4-methyl-1-naphthyl)-(1-pentylindol-3-yl)methanone affects regulation of mitochondrial membrane permeability involved in apoptotic process], in Kidney Tubules, Proximal, Cell Line, Mitochondria (PMID 30796436)
